RND2 (Rho family GTPase 2)
Signalling relations curated in SPIKE. Organism: Homo sapiens.

Member of: Rho GTPases (family)
Interacts with: MEOX2 (IP) [PMID 16189514, 16713569]; RACGAP1 (IP) [PMID 16189514]